MNXR185356: reaction in the MetaNetX namespace

Reaction: N-acetyl-D-glucosaminyl-tunicaminyl-uracil + Acyl-[acyl-carrier protein] = ACP + Tunicamycin
Not balanced or not checked.
EC numbers: 2.3.1.M33

The same reaction in each source database:
- ModelSEED rxn43759: Acyl-[acyl-carrier protein] + GlcNAc-tunicaminyl-uracil = H+ + ACP + Tunicamycin
